herbicolin O, mcceh252, pantocin A biosynthetic gene cluster from Pantoea agglomerans (MIBiG BGC0002317)

Organism: Pantoea agglomerans (NCBI taxon 549)
Biosynthetic class: ribosomal, RiPP
Locus: LIME01000008.1, positions 46755-59082. Evidence linking the locus to the compound: Knock-out studies; Heterologous expression
Annotation: completeness unknown, quality questionable.

Compounds
- herbicolin O
- mcceh252
- pantocin A: SMILES C1C=C2C=CC(C2C(=O)[C@H]1N)C(=O)N[C@@H](CC(=O)N)C(=O)O; database ids npatlas:NPA015179

Genes, in cluster order
- PAP10c_2322 (KPA06467.1): hypothetical protein
- PAP10c_2323 (KPA06468.1): hypothetical protein
- PAP10c_2324 (KPA06469.1): hypothetical protein
- PAP10c_2325 (KPA06470.1): hypothetical protein
- PAP10c_2326 (KPA06471.1): hypothetical protein
- PAP10c_2327 (KPA06472.1): relaxase
- PAP10c_2328 (KPA06473.1): hypothetical protein
- PAP10c_2329 (KPA06474.1): hypothetical protein
- PAP10c_2330 (KPA06475.1): protein PaaC. predicted role: transport
- PAP10c_2331 (KPA06476.1): 2OG-Fe(II) oxygenase
- PAP10c_2332 (KPA06477.1): thiamine biosynthesis protein ThiF. predicted role: biosynthetic; domains Pantocin_Microcin_RRE, ThiF
- PAP10c_2333 (KPA06478.1): hypothetical protein
- PAP10c_2334 (KPA06479.1): hypothetical protein

References: PMID 30868174, doi:10.1128/genomeA.01448-15